Membrane Lipid Metabolism in Escherichia coli str. K-12 substr. MG1655
Subsystem of Ecoli-GEM, a genome-scale metabolic model of Escherichia coli str. K-12 substr. MG1655. It holds 43 reactions and 17 genes.

- 3-Oxooctadecanoyl-CoA + Coenzyme A <-> Acetyl-CoA + Palmitoyl-CoA (n-C16:0CoA) in the cytosol. Acetyl-CoA acyltransferase (hexadecanoyl-CoA), (r), encoded by fadI or fadA. Rhea 35282, 35280; MetaNetX MNXR95204.
- 2 Acetyl-CoA <-> Acetoacetyl-CoA + Coenzyme A in the cytosol. Acetyl-CoA C-acetyltransferase (EC 2.3.1.9), encoded by atoB or fadI or fadA. Rhea 21038, 21037; KEGG R00238; MetaNetX MNXR95194.
- Acetoacetyl-CoA + H+ + Nicotinamide adenine dinucleotide - reduced <-> (S)-3-Hydroxybutanoyl-CoA + Nicotinamide adenine dinucleotide in the cytosol. 3-hydroxyacyl-CoA dehydrogenase (acetoacetyl-CoA) (EC 1.1.1.35), encoded by fadB or fadJ. Rhea 30801, 30802; KEGG R01975; MetaNetX MNXR100541.
- (S)-3-Hydroxybutanoyl-CoA <-> Crotonoyl-CoA + H2O in the cytosol. 3-hydroxyacyl-CoA dehydratase (3-hydroxybutanoyl-CoA) (EC 4.2.1.150, 4.2.1.17, 4.2.1.55), encoded by fadJ or fadB. Rhea 26559, 26558; KEGG R03026; MetaNetX MNXR97883.
- Crotonoyl-CoA + Flavin adenine dinucleotide reduced -> Butanoyl-CoA + Flavin adenine dinucleotide oxidized in the cytosol. Acyl-CoA dehydrogenase (butanoyl-CoA), encoded by ydiO.
- Acetyl-CoA + Butanoyl-CoA <-> 3-Oxohexanoyl-CoA + Coenzyme A in the cytosol. Acetyl-CoA C-acyltransferase (butanoyl-CoA) (r) (EC 2.3.1.9, 2.3.1.16), encoded by fadI or fadA. Rhea 31114, 31113; KEGG R01177; MetaNetX MNXR95196.
- 3-Oxohexanoyl-CoA + H+ + Nicotinamide adenine dinucleotide - reduced <-> (S)-3-Hydroxyhexanoyl-CoA + Nicotinamide adenine dinucleotide in the cytosol. 3-hydroxyacyl-CoA dehydrogenase (3-oxohexanoyl-CoA) (EC 1.1.1.35, 1.1.1.211), encoded by fadB or fadJ. Rhea 31145, 31144; KEGG R04748; MetaNetX MNXR100543.
- (S)-3-Hydroxyhexanoyl-CoA <-> H2O + Trans-Hex-2-enoyl-CoA in the cytosol. 3-hydroxyacyl-CoA dehydratase (3-hydroxyhexanoyl-CoA) (EC 4.2.1.17, 4.2.1.74), encoded by fadJ or fadB. Rhea 30548, 30547; KEGG R04749; MetaNetX MNXR97886.
- Flavin adenine dinucleotide oxidized + Hexanoyl-CoA (n-C6:0CoA) <-> Flavin adenine dinucleotide reduced + Trans-Hex-2-enoyl-CoA in the cytosol. Acyl-CoA dehydrogenase (hexanoyl-CoA) (EC 1.3.99.3), encoded by fadE. MetaNetX MNXR95303.
- Butanoyl-CoA + Flavin adenine dinucleotide oxidized -> Crotonoyl-CoA + Flavin adenine dinucleotide reduced in the cytosol. Acyl-CoA dehydrogenase (butanoyl-CoA) (EC 1.3.99.3, 1.3.8.1, 1.3.99.-, 1.3.3.6, 1.3.8.7), encoded by fadE. Rhea 24006, 30733; KEGG R01175; MetaNetX MNXR95302.
- Acetyl-CoA + Hexanoyl-CoA (n-C6:0CoA) <-> 3-Oxooctanoyl-CoA + Coenzyme A in the cytosol. Acetyl-CoA C-acyltransferase (hexanoyl-CoA) (r) (EC 2.3.1.9), encoded by fadI or fadA. MetaNetX MNXR95197.
- 3-Oxooctanoyl-CoA + H+ + Nicotinamide adenine dinucleotide - reduced <-> (S)-3-Hydroxyoctanoyl-CoA + Nicotinamide adenine dinucleotide in the cytosol. 3-hydroxyacyl-CoA dehydrogenase (3-oxooctanoyl-CoA) (EC 1.1.1.35, 1.1.1.211), encoded by fadB or fadJ. Rhea 31196, 31198; KEGG R04745; MetaNetX MNXR100544.
- (S)-3-Hydroxyoctanoyl-CoA <-> H2O + Trans-Oct-2-enoyl-CoA in the cytosol. 3-hydroxyacyl-CoA dehydratase (3-hydroxyoctanoyl-CoA) (EC 4.2.1.17, 4.2.1.74), encoded by fadJ or fadB. Rhea 31202, 31200; KEGG R04746; MetaNetX MNXR97888.
- Flavin adenine dinucleotide oxidized + Octanoyl-CoA (n-C8:0CoA) <-> Flavin adenine dinucleotide reduced + Trans-Oct-2-enoyl-CoA in the cytosol. Acyl-CoA dehydrogenase (octanoyl-CoA) (EC 1.3.99.3, 1.3.99.-, 1.3.3.6, 1.3.8.8, 1.3.8.7), encoded by fadE. Rhea 48182, 30945; KEGG R03777; MetaNetX MNXR95304.
- Acetyl-CoA + Octanoyl-CoA (n-C8:0CoA) <-> 3-Oxodecanoyl-CoA + Coenzyme A in the cytosol. Acetyl-CoA C-acyltransferase (octanoyl-CoA) (r) (EC 2.3.1.9, 2.3.1.16), encoded by fadI or fadA. Rhea 31087, 31089; KEGG R03778; MetaNetX MNXR95198.
- 3-Oxodecanoyl-CoA + H+ + Nicotinamide adenine dinucleotide - reduced <-> (S)-3-Hydroxydecanoyl-CoA + Nicotinamide adenine dinucleotide in the cytosol. 3-hydroxyacyl-CoA dehydrogenase (3-oxodecanoyl-CoA) (EC 1.1.1.35, 1.1.1.211), encoded by fadB or fadJ. Rhea 31190, 31187; KEGG R04743; MetaNetX MNXR100545.
- (S)-3-Hydroxydecanoyl-CoA <-> Trans-Dec-2-enoyl-CoA + H2O in the cytosol. 3-hydroxyacyl-CoA dehydratase (3-hydroxydecanoyl-CoA) (EC 4.2.1.17, 4.2.1.74), encoded by fadJ or fadB. Rhea 31193, 31191; KEGG R04744; MetaNetX MNXR97889.
- Decanoyl-CoA (n-C10:0CoA) + Flavin adenine dinucleotide oxidized <-> Trans-Dec-2-enoyl-CoA + Flavin adenine dinucleotide reduced in the cytosol. Acyl-CoA dehydrogenase (decanoyl-CoA) (EC 1.3.99.3), encoded by fadE. MetaNetX MNXR95298.
- Acetyl-CoA + Decanoyl-CoA (n-C10:0CoA) <-> 3-Oxododecanoyl-CoA + Coenzyme A in the cytosol. Acetyl-CoA C-acyltransferase (decanoyl-CoA) (r) (EC 2.3.1.9), encoded by fadA or fadI. MetaNetX MNXR95199.
- 3-Oxododecanoyl-CoA + H+ + Nicotinamide adenine dinucleotide - reduced <-> (S)-3-Hydroxydodecanoyl-CoA + Nicotinamide adenine dinucleotide in the cytosol. 3-hydroxyacyl-CoA dehydrogenase (3-oxododecanoyl-CoA) (EC 1.1.1.35, 1.1.1.211), encoded by fadB or fadJ. Rhea 31182, 31181; KEGG R04741; MetaNetX MNXR100546.
- (S)-3-Hydroxydodecanoyl-CoA <-> Trans-Dodec-2-enoyl-CoA + H2O in the cytosol. 3-hydroxyacyl-CoA dehydratase (3-hydroxydodecanoyl-CoA) (EC 4.2.1.17, 4.2.1.74), encoded by fadJ or fadB. Rhea 31078, 31075; KEGG R04170; MetaNetX MNXR97890.
- Dodecanoyl-CoA (n-C12:0CoA) + Flavin adenine dinucleotide oxidized <-> Trans-Dodec-2-enoyl-CoA + Flavin adenine dinucleotide reduced in the cytosol. Acyl-CoA dehydrogenase (dodecanoyl-CoA) (EC 1.3.99.3, 1.3.99.-, 1.3.3.6, 1.3.8.8, 1.3.8.7), encoded by fadE. Rhea 47298, 47296; KEGG R03857; MetaNetX MNXR95299.
- Acetyl-CoA + Dodecanoyl-CoA (n-C12:0CoA) <-> 3-Oxotetradecanoyl-CoA + Coenzyme A in the cytosol. Acetyl-CoA C-acyltransferase (dodecanoyl-CoA) (r) (EC 2.3.1.9, 2.3.1.16), encoded by fadI or fadA. Rhea 31093, 31094; KEGG R03858; MetaNetX MNXR95201.
- 3-Oxotetradecanoyl-CoA + H+ + Nicotinamide adenine dinucleotide - reduced <-> (S)-3-Hydroxytetradecanoyl-CoA + Nicotinamide adenine dinucleotide in the cytosol. 3-hydroxyacyl-CoA dehydrogenase (3-oxotetradecanoyl-CoA) (EC 1.1.1.35, 1.1.1.211), encoded by fadB or fadJ. Rhea 31169, 31167; KEGG R04739; MetaNetX MNXR100547.
- (S)-3-Hydroxytetradecanoyl-CoA <-> H2O + Trans-Tetradec-2-enoyl-CoA in the cytosol. 3-hydroxyacyl-CoA dehydratase (3-hydroxytetradecanoyl-CoA) (EC 4.2.1.17, 4.2.1.74), encoded by fadJ or fadB. Rhea 31173, 31171; KEGG R04740; MetaNetX MNXR97891.
- Flavin adenine dinucleotide oxidized + Tetradecanoyl-CoA (n-C14:0CoA) <-> Flavin adenine dinucleotide reduced + Trans-Tetradec-2-enoyl-CoA in the cytosol. Acyl-CoA dehydrogenase (tetradecanoyl-CoA) (EC 1.3.99.3, 1.3.8.9, 1.3.99.-, 1.3.3.6, 1.3.8.8, 1.3.8.7), encoded by fadE. Rhea 28361, 28358; KEGG R03990; MetaNetX MNXR95300.
- Tetradecenoyl-CoA (n-C14:1CoA) <-> Trans-Tetradec-2-enoyl-CoA in the cytosol. 3-cis-2-trans-enoyl-CoA isomerase (EC 5.3.3.8), encoded by fadB. MetaNetX MNXR96940.
- Acetyl-CoA + Tetradecanoyl-CoA (n-C14:0CoA) <-> 3-Oxohexadecanoyl-CoA + Coenzyme A in the cytosol. Acetyl-CoA C-acyltransferase (tetradecanoyl-CoA) (r) (EC 2.3.1.9, 2.3.1.16, 2.3.1.155), encoded by fadI or fadA. Rhea 18163, 18164; KEGG R03991; MetaNetX MNXR95203.
- 3-Oxohexadecanoyl-CoA + H+ + Nicotinamide adenine dinucleotide - reduced <-> (S)-3-Hydroxyhexadecanoyl-CoA + Nicotinamide adenine dinucleotide in the cytosol. 3-hydroxyacyl-CoA dehydrogenase (3-oxohexadecanoyl-CoA) (EC 1.1.1.35, 1.1.1.211), encoded by fadJ or fadB. Rhea 31161, 31160; KEGG R04737; MetaNetX MNXR100548.
- (S)-3-Hydroxyhexadecanoyl-CoA <-> H2O + Trans-Hexadec-2-enoyl-CoA in the cytosol. 3-hydroxyacyl-CoA dehydratase (3-hydroxyhexadecanoyl-CoA) (EC 4.2.1.17, 4.2.1.74), encoded by fadJ or fadB. Rhea 31163, 31166; KEGG R04738; MetaNetX MNXR97892.
- Flavin adenine dinucleotide oxidized + Palmitoyl-CoA (n-C16:0CoA) <-> Flavin adenine dinucleotide reduced + Trans-Hexadec-2-enoyl-CoA in the cytosol. Acyl-CoA dehydrogenase (hexadecanoyl-CoA) (EC 1.3.99.3, 1.3.8.9, 1.3.99.-, 1.3.3.6, 1.3.8.8, 1.3.8.7), encoded by fadE. Rhea 43449, 30748; KEGG R01279; MetaNetX MNXR95301.
- Hexadecenoyl-CoA (n-C16:1CoA) <-> Trans-Hexadec-2-enoyl-CoA in the cytosol. 3-cis-2-trans-enoyl-CoA isomerase (EC 5.3.3.8), encoded by fadB. MetaNetX MNXR96941.
- Acetyl-CoA + ATP + Bicarbonate -> ADP + H+ + Malonyl CoA + Phosphate in the cytosol. Acetyl-CoA carboxylase (EC 6.4.1.2), encoded by accD and accB and accC and accA. Rhea 11308, 11311; KEGG R00742; MetaNetX MNXR95219.
- Acyl carrier protein + Malonyl CoA <-> Coenzyme A + Malonyl-[acyl-carrier protein] in the cytosol. Malonyl-CoA-ACP transacylase (EC 2.3.1.85, 2.3.1.86, 2.3.1.0, 2.3.1.39, 2.3.1.-), encoded by acpP and fabD. KEGG R01626; MetaNetX MNXR101421.
- Acetyl-ACP + H+ + Malonyl-[acyl-carrier protein] -> Acyl carrier protein + Acetoacetyl-ACP + CO2 in the cytosol. Beta-ketoacyl-ACP synthase (EC 2.3.1.180, 2.3.1.85, 2.3.1.86, 2.3.1.179, 2.3.1.-, 2.3.1.41), encoded by fabB or fabF. KEGG R04355; MetaNetX MNXR100912.
- Acyl carrier protein + Acetyl-CoA <-> Acetyl-ACP + Coenzyme A in the cytosol. Acetyl-CoA ACP transacylase (EC 2.3.1.180, 2.3.1.85, 2.3.1.86, 2.3.1.179, 2.3.1.-, 2.3.1.38, 2.3.1.41), encoded by acpP and fabH. KEGG R01624; MetaNetX MNXR95376.
- Acetyl-CoA + H+ + Malonyl-[acyl-carrier protein] -> Acetoacetyl-ACP + CO2 + Coenzyme A in the cytosol. Beta-ketoacyl-ACP synthase (2) (EC 2.3.1.180), encoded by fabH. KEGG R10707; MetaNetX MNXR100913.
- H+ + Malonyl-[acyl-carrier protein] -> Acetyl-ACP + CO2 in the cytosol. Malonyl-ACP decarboxylase (EC 4.1.1.87), encoded by fabB. KEGG R09482; MetaNetX MNXR101327.
- Acetyl-CoA + Oxalate <-> Acetate + Oxalyl-CoA in the cytosol. Acetyl-CoA:oxalate CoA-transferase, encoded by yfdE.
- Flavin adenine dinucleotide oxidized + Stearoyl-CoA (n-C18:0CoA) <-> Flavin adenine dinucleotide reduced + Trans-Octadec-2-enoyl-CoA in the cytosol. Acyl-CoA dehydrogenase (octadecanoyl-CoA), encoded by fadE. Rhea 40846, 47240; MetaNetX MNXR95317.
- Octadecenoyl-CoA (n-C18:1CoA) <-> Trans-Octadec-2-enoyl-CoA in the cytosol. 3-cis-2-trans-enoyl-CoA isomerase (EC 5.3.3.8), encoded by fadB. MetaNetX MNXR96942.
- (S)-3-Hydroxyoctadecanoyl-CoA <-> H2O + Trans-Octadec-2-enoyl-CoA in the cytosol. 3-hydroxyacyl-CoA dehydratase (3-hydroxyoctadecanoyl-CoA) (EC 4.2.1.134, 4.2.1.17), encoded by fadJ or fadB. MetaNetX MNXR97893.
- 3-Oxooctadecanoyl-CoA + H+ + Nicotinamide adenine dinucleotide - reduced <-> (S)-3-Hydroxyoctadecanoyl-CoA + Nicotinamide adenine dinucleotide in the cytosol. 3-hydroxyacyl-CoA dehydrogenase (3-oxooctadecanoyl-CoA), peroxisomal (EC 1.1.1.35), encoded by fadB or fadJ. MetaNetX MNXR100549.

Genes: atoB, fadI, fadA, accD, accB, accC, accA, fadE, ydiO, acpP, fabH, yfdE, fadB, fadJ, fabB, fabF, fabD